Organism: Homo sapiens

Regulation collected from pathway and interaction resources:
- E2F4 (Transcription factor E2F4) induces transcription of [this gene product] [DoRothEA-A, ENCODE-proximal, HTRI, HTRIdb, PAZAR, ReMap, DoRothEA confidence A; PMID 11799066, 17531812]
- Binding partners, no direction known: CENPP [HINT, HuRI, IntAct; PMID 26496610, 33961781, 35420891, 35525244, 36085283, 25416956, 32296183]; CEP170P1 [IntAct, SPIKE; PMID 16189514, 19447967, 25416956, 17145710]; NECAB2 [HPRD, SPIKE; PMID 16189514]

Intercellular roles and location: intracellular

Target: CENPO
Identifier: Q9BU64
Protein name: Centromere protein O